# TPP regulon

Organism: Streptococcus suis 05ZYH33
Source: RegPrecise 3
Regulator type: RNA regulatory element
Size: 5 genes in 2 operons
Method: comparative genomics reconstruction; positions are relative to the first gene's start codon

Regulated operons:
Operon SSU05_0732-thiD-thiM-thiE
  Element: TAGAACATTTGGGGT... at -423 (score 68.3)
  SSU05_0732: putative HAD-superfamily hydrolase / phosphatase
  thiD (SSU05_0733): Phosphomethylpyrimidine kinase (EC 2.7.4.7)
  thiM (SSU05_0734): Hydroxyethylthiazole kinase (EC 2.7.1.50)
  thiE (SSU05_0735): Thiamin-phosphate pyrophosphorylase (EC 2.5.1.3)
Operon thiT
  Element: CATATACACAAAGGA... at -155 (score 66.4)
  thiT (SSU05_0523): Substrate-specific component ThiT of thiamin ECF transporter

Biological process: Thiamine biosynthesis
Effector: Thiamine pyrophosphate
Regulator family: RF00059
Regulog: TPP - Streptococcaceae
